Mir124-2hg (MGI:MGI:1917691)
GO-CAM causal activity model. Organism: Mus musculus.

Annotated activities:
- Mir124-2hg has mRNA 3'-UTR binding [direct assay: PMID 23946534]
- Mir124-2hg acts causally upstream of or within miRNA-mediated post-transcriptional gene silencing [direct assay: PMID 23946534]
- Mir124-2hg acts causally upstream of or within female sex differentiation [expression pattern: PMID 23946534]
- Mir124-2hg acts causally upstream of or within sensory perception of sound [expression pattern: PMID 23646144]
- Mir124-2hg acts causally upstream of or within negative regulation of gene expression [mutant phenotype: PMID 23946534]
- Mir124-2hg acts causally upstream of or within long-term synaptic potentiation [expression pattern: PMID 25858512]